MNXR162243: Phospholipase D (18:1(9Z)/18:1(9Z)) (phosphatidylethanolamine)

Reaction: Phosphatidylethanolamine(18:1(9Z)/18:1(9Z)) + H2O = 1,2-dioctadec-9-enoyl-sn-glycerol 3-phosphate + ethanolamine
Not balanced or not checked.
Compounds:
- Phosphatidylethanolamine(18:1(9Z)/18:1(9Z)) (MNXM1093885; biggM:pe181_9)
- H2O (WATER; mnx:WATER), H2O, charge 0, SMILES [H]O[H]
- 1,2-dioctadec-9-enoyl-sn-glycerol 3-phosphate (MNXM147355; biggM:pa181_9)
- ethanolamine (MNXM218; chebi:57603), C2H8NO, charge 1, SMILES [NH3+]CCO

The same reaction in each source database:
- BiGG PLDPE_OLE_OLE_c (Phospholipase D (18:1(9Z)/18:1(9Z)) (phosphatidylethanolamine)): Ethanolamine + H+ + 1,2-dioctadec-9-enoyl-sn-glycerol 3-phosphate = H2O H2O + Phosphatidylethanolamine(18:1(9Z)/18:1(9Z))
